type I thyroxine 5'-deiodinase
KEGG ortholog K01562
Symbol: DIO1
EC: 1.21.99.4

## Pathways
Hormone signaling (map04081)
map04900 (map04900)
Thyroid hormone signaling pathway (map04919)

## Diseases
Abnormal thyroid hormone metabolism (H01186)

## Functional classification
Enzymes > 1. Oxidoreductases > 1.21  Catalysing the reaction X-H + Y-H = X-Y > 1.21.99  With unknown physiological acceptors > 1.21.99.4  thyroxine 5'-deiodinase

## Genes in model organisms
Homo sapiens (human): DIO1
Mus musculus (house mouse): Dio1
Rattus norvegicus (rat): Dio1
Danio rerio (zebrafish): dio1

## Cross-references
GO: 0004800

## References
Wassen FW et al. Characteristics and thyroid state-dependent regulation of iodothyronine deiodinases in pigs. Endocrinology 145:4251-63 (2004) doi:10.1210/en.2004-0356
Kohrle J. The deiodinase family: selenoenzymes regulating thyroid hormone availability and action. Cell Mol Life Sci 57:1853-63 (2000) doi:10.1007/PL00000667
